Reaction: 19-(4-hydroxyphenyl)nonadecanoyl-[(phenol)carboxyphthiodiolenone synthase] + 3 malonyl-CoA + 2 (S)-methylmalonyl-CoA + 5 NADPH = C37-(phenol)carboxyphthiodiolenone-[(phenol)carboxyphthiodiolenone synthase] + 5 CO2 + 5 NADP(+) + 5 CoA + 2 H2O
Not balanced or not checked.
Compounds:
- 19-(4-hydroxyphenyl)nonadecanoyl-[(phenol)carboxyphthiodiolenone synthase] (MNXM1090855; rheaG:14273)
- malonyl-CoA (MNXM1106093; chebi:57384), C24H33N7O19P3S, charge -5, SMILES CC(C)(COP(=O)([O-])OP(=O)([O-])OC[C@H]1O[C@@H](N2C=NC3=C2N=CN=C3N)[C@H](O)[C@@H]1OP(=O)([O-])[O-])[C@@H](O)C(=O)NCCC(=O)NCCSC(=O)CC(=O)[O-]
- (S)-methylmalonyl-CoA (MNXM1107904; chebi:57327), C25H35N7O19P3S, charge -5, SMILES C[C@@H](C(=O)[O-])C(=O)SCCNC(=O)CCNC(=O)[C@H](O)C(C)(C)COP(=O)([O-])OP(=O)([O-])OC[C@H]1O[C@@H](N2C=NC3=C2N=CN=C3N)[C@H](O)[C@@H]1OP(=O)([O-])[O-]
- NADPH (MNXM738702; chebi:57783), C21H26N7O17P3, charge -4, SMILES NC(=O)C1=CN([C@@H]2O[C@H](COP(=O)([O-])OP(=O)([O-])OC[C@H]3O[C@@H](N4C=NC5=C4N=CN=C5N)[C@H](OP(=O)([O-])[O-])[C@@H]3O)[C@@H](O)[C@H]2O)C=CC1
- C37-(phenol)carboxyphthiodiolenone-[(phenol)carboxyphthiodiolenone synthase] (MNXM1091018; rheaG:14990)
- CO2 (MNXM13; chebi:16526), CO2, charge 0, SMILES O=C=O
- NADP(+) (MNXM5; chebi:58349), C21H25N7O17P3, charge -3, SMILES NC(=O)C1=CC=C[N+]([C@@H]2O[C@H](COP(=O)([O-])OP(=O)([O-])OC[C@H]3O[C@@H](N4C=NC5=C4N=CN=C5N)[C@H](OP(=O)([O-])[O-])[C@@H]3O)[C@@H](O)[C@H]2O)=C1
- CoA (MNXM727276; chebi:57287), C21H32N7O16P3S, charge -4, SMILES CC(C)(COP(=O)([O-])OP(=O)([O-])OC[C@H]1O[C@@H](N2C=NC3=C2N=CN=C3N)[C@H](O)[C@@H]1OP(=O)([O-])[O-])[C@@H](O)C(=O)NCCC(=O)NCCS
- H2O (WATER; mnx:WATER), H2O, charge 0, SMILES [H]O[H]

The same reaction in each source database:
- Rhea: 19-(4-hydroxyphenyl)nonadecanoyl-[(phenol)carboxyphthiodiolenone synthase] + 2 (S)-methylmalonyl-CoA + 3 malonyl-CoA + 5 NADPH + 10 H(+) = C37-(phenol)carboxyphthiodiolenone-[(phenol)carboxyphthiodiolenone synthase] + 5 CO2 + 5 NADP(+) + 5 CoA + 2 H2O

Names: (phenol)carboxyphthiodiolenone synthase
EC numbers: 2.3.1.292 ((phenol)carboxyphthiodiolenone synthase)
Source identifiers: Rhea 57760
MetaNetX MNXR170986
